Reaction: H+ + NADPH + O2 + 2-Chloro-1,3-butadiene <-> H2O + NADP+ + (1-Chloroethenyl)oxirane (SABIO-RK)
MetaNetX Reaction: MNXR133326

Homo sapiens: enzyme. Source: Kinetic modeling of beta-chloroprene metabolism: I. In vitro rates in liver and lung tissue fractions from mice, rats, hamsters, and humans (PMID 14976339).
  - O2 + H+ + 2-Chloro-1,3-butadiene + NADPH => (1-Chloroethenyl)oxirane + NADP+ + H2O; tissue liver; rate law Michaelis-Menten; pH 7.4, 37 °C; concentration(NADP+) 0.4 mg/ml, Vmax 1.889e-08 mol s^-1 g^-1, concentration(unknown compound) 1 mg/ml, Km(2-Chloro-1,3-butadiene) 6.8e-07 M, concentration(2-Chloro-1,3-butadiene) 2e-06 to 1.1e-05 M, Vmax/Km(2-Chloro-1,3-butadiene) 0.02806 l g^-1 s^-1
  - H+ + 2-Chloro-1,3-butadiene + NADPH + O2 => H2O + NADP+ + (1-Chloroethenyl)oxirane; tissue liver; rate law Michaelis-Menten; pH 7.4, 37 °C; Km(2-Chloro-1,3-butadiene) 2.07e-05 M, Vmax 3e-08 mol s^-1 g^-1, concentration(2-Chloro-1,3-butadiene) 2e-06 to 1.1e-05 M, concentration(NADP+) 0.4 mg/ml, concentration(unknown compound) 1 mg/ml, Vmax/Km(2-Chloro-1,3-butadiene) 0.001444 l g^-1 s^-1
Homo sapiens:
  - NADPH + H+ + O2 + 2-Chloro-1,3-butadiene => (1-Chloroethenyl)oxirane + NADP+ + H2O; rate law Michaelis-Menten; pH 7.4, 37 °C; concentration(NADP+) 0.4 mg/ml, Vmax/Km(2-Chloro-1,3-butadiene) 0.0002722 l g^-1 s^-1, concentration(unknown compound) 1 mg/ml, concentration(2-Chloro-1,3-butadiene) 4.1e-07 to 4.1e-05 M, Km(2-Chloro-1,3-butadiene) 2.46e-05 M, Vmax 6.667e-09 mol s^-1 g^-1
Mesocricetus auratus: enzyme. Source: Kinetic modeling of beta-chloroprene metabolism: I. In vitro rates in liver and lung tissue fractions from mice, rats, hamsters, and humans (PMID 14976339).
  - H+ + O2 + 2-Chloro-1,3-butadiene + NADPH => NADP+ + H2O + (1-Chloroethenyl)oxirane; tissue liver; rate law Michaelis-Menten; pH 7.4, 37 °C; concentration(unknown compound) 1 mg/ml, concentration(NADP+) 0.4 mg/ml, Km(2-Chloro-1,3-butadiene) 9e-06 M, Vmax 1.333e-08 mol s^-1 g^-1, Vmax/Km(2-Chloro-1,3-butadiene) 0.0015 l g^-1 s^-1, concentration(2-Chloro-1,3-butadiene) 2e-06 to 2.2e-05 M
  - H+ + O2 + 2-Chloro-1,3-butadiene + NADPH => NADP+ + H2O + (1-Chloroethenyl)oxirane; tissue lung; rate law Michaelis-Menten; pH 7.4, 37 °C; Km(2-Chloro-1,3-butadiene) 8.12e-05 M, concentration(2-Chloro-1,3-butadiene) 4.1e-07 to 0.00041 M, Vmax 3.611e-09 mol s^-1 g^-1, concentration(unknown compound) 1 mg/ml, Vmax/Km(2-Chloro-1,3-butadiene) 4.444e-05 l g^-1 s^-1, concentration(NADP+) 0.4 mg/ml
Mesocricetus auratus:
  - H+ + 2-Chloro-1,3-butadiene + NADPH + O2 => (1-Chloroethenyl)oxirane + NADP+ + H2O; rate law Michaelis-Menten; pH 7.4, 37 °C; Vmax 8.056e-08 mol s^-1 g^-1, concentration(NADP+) 0.4 mg/ml, Vmax/Km(2-Chloro-1,3-butadiene) 0.06056 l g^-1 s^-1, concentration(unknown compound) 1 mg/ml, concentration(2-Chloro-1,3-butadiene) 2e-06 to 2.2e-05 M, Km(2-Chloro-1,3-butadiene) 1.33e-06 M
Mus musculus: enzyme. Source: Kinetic modeling of beta-chloroprene metabolism: I. In vitro rates in liver and lung tissue fractions from mice, rats, hamsters, and humans (PMID 14976339).
  - H+ + NADPH + 2-Chloro-1,3-butadiene + O2 => (1-Chloroethenyl)oxirane + NADP+ + H2O; tissue lung; rate law Michaelis-Menten; pH 7.4, 37 °C; Km(2-Chloro-1,3-butadiene) 1.5e-06 M, concentration(NADP+) 0.4 mg/ml, concentration(2-Chloro-1,3-butadiene) 4.1e-07 to 0.000409 M, concentration(unknown compound) 1 mg/ml, Vmax 2.778e-08 mol s^-1 g^-1, Vmax/Km(2-Chloro-1,3-butadiene) 0.01853 l g^-1 s^-1
  - NADPH + H+ + O2 + 2-Chloro-1,3-butadiene => NADP+ + (1-Chloroethenyl)oxirane + H2O; tissue liver; rate law Michaelis-Menten; pH 7.4, 37 °C; concentration(unknown compound) 1 mg/ml, Km(2-Chloro-1,3-butadiene) 3.66e-05 M, concentration(NADP+) 0.4 mg/ml, concentration(2-Chloro-1,3-butadiene) 4.1e-07 to 2.2e-05 M, Vmax/Km(2-Chloro-1,3-butadiene) 0.001139 l g^-1 s^-1, Vmax 4.139e-08 mol s^-1 g^-1
  - 2-Chloro-1,3-butadiene + H+ + O2 + NADPH => H2O + NADP+ + (1-Chloroethenyl)oxirane; tissue lung; rate law Michaelis-Menten; pH 7.4, 37 °C; concentration(NADP+) 0.4 mg/ml, concentration(2-Chloro-1,3-butadiene) 4.1e-07 to 0.000409 M, Vmax/Km(2-Chloro-1,3-butadiene) 0.0005556 l g^-1 s^-1, Km(2-Chloro-1,3-butadiene) 2.5e-05 M, concentration(unknown compound) 1 mg/ml, Vmax 1.389e-08 mol s^-1 g^-1
Mus musculus:
  - H+ + NADPH + O2 + 2-Chloro-1,3-butadiene => NADP+ + (1-Chloroethenyl)oxirane + H2O; rate law Michaelis-Menten; pH 7.4, 37 °C; concentration(NADP+) 0.4 mg/ml, Vmax/Km(2-Chloro-1,3-butadiene) 0.06222 l g^-1 s^-1, Vmax 6.389e-08 mol s^-1 g^-1, Km(2-Chloro-1,3-butadiene) 1.03e-06 M, concentration(2-Chloro-1,3-butadiene) 4.1e-07 to 2.2e-05 M, concentration(unknown compound) 1 mg/ml
Rattus norvegicus: enzyme. Source: Kinetic modeling of beta-chloroprene metabolism: I. In vitro rates in liver and lung tissue fractions from mice, rats, hamsters, and humans (PMID 14976339).
  - O2 + NADPH + H+ + 2-Chloro-1,3-butadiene => NADP+ + (1-Chloroethenyl)oxirane + H2O; tissue liver; rate law Michaelis-Menten; pH 7.4, 37 °C; Km(2-Chloro-1,3-butadiene) 5.3e-07 M, concentration(2-Chloro-1,3-butadiene) 2e-06 to 1.1e-05 M, concentration(unknown compound) 1 mg/ml, Vmax/Km(2-Chloro-1,3-butadiene) 0.04056 l g^-1 s^-1, concentration(NADP+) 0.4 mg/ml, Vmax 2.167e-08 mol s^-1 g^-1
  - O2 + 2-Chloro-1,3-butadiene + NADPH + H+ => H2O + NADP+ + (1-Chloroethenyl)oxirane; tissue liver; rate law Michaelis-Menten; pH 7.4, 37 °C; concentration(unknown compound) 1 mg/ml, Km(2-Chloro-1,3-butadiene) 8.4e-07 M, concentration(2-Chloro-1,3-butadiene) 2e-06 to 1.1e-05 M, Vmax/Km(2-Chloro-1,3-butadiene) 0.03472 l g^-1 s^-1, Vmax 3.056e-08 mol s^-1 g^-1, concentration(NADP+) 0.4 mg/ml
  - O2 + 2-Chloro-1,3-butadiene + NADPH + H+ => (1-Chloroethenyl)oxirane + H2O + NADP+; tissue liver; rate law Michaelis-Menten; pH 7.4, 37 °C; concentration(NADP+) 0.4 mg/ml, Vmax/Km(2-Chloro-1,3-butadiene) 0.002167 l g^-1 s^-1, concentration(2-Chloro-1,3-butadiene) 2e-06 to 1.1e-05 M, concentration(unknown compound) 1 mg/ml, Vmax 5.111e-08 mol s^-1 g^-1, Km(2-Chloro-1,3-butadiene) 2.37e-05 M
  - H+ + O2 + NADPH + 2-Chloro-1,3-butadiene => NADP+ + (1-Chloroethenyl)oxirane + H2O; tissue lung; rate law Michaelis-Menten; pH 7.4, 37 °C; concentration(unknown compound) 1 mg/ml, Km(2-Chloro-1,3-butadiene) 4.04e-05 M, concentration(NADP+) 0.4 mg/ml, Vmax/Km(2-Chloro-1,3-butadiene) 5.278e-05 l g^-1 s^-1, concentration(2-Chloro-1,3-butadiene) 4.1e-07 to 4.1e-05 M, Vmax 2.083e-09 mol s^-1 g^-1
  - NADPH + O2 + 2-Chloro-1,3-butadiene + H+ => H2O + (1-Chloroethenyl)oxirane + NADP+; tissue lung; rate law Michaelis-Menten; pH 7.4, 37 °C; Vmax/Km(2-Chloro-1,3-butadiene) 7.5e-05 l g^-1 s^-1, concentration(unknown compound) 1 mg/ml, concentration(NADP+) 0.4 mg/ml, Km(2-Chloro-1,3-butadiene) 3.01e-05 M, concentration(2-Chloro-1,3-butadiene) 4.1e-07 to 4.1e-05 M, Vmax 2.278e-09 mol s^-1 g^-1
Rattus norvegicus:
  - NADPH + 2-Chloro-1,3-butadiene + H+ + O2 => NADP+ + H2O + (1-Chloroethenyl)oxirane; rate law Michaelis-Menten; pH 7.4, 37 °C; concentration(2-Chloro-1,3-butadiene) 2e-06 to 1.1e-05 M, Vmax/Km(2-Chloro-1,3-butadiene) 0.001611 l g^-1 s^-1, concentration(NADP+) 0.4 mg/ml, concentration(unknown compound) 1 mg/ml, Km(2-Chloro-1,3-butadiene) 2.53e-05 M, Vmax 4.111e-08 mol s^-1 g^-1
Also curated for: Homo sapiens EC - (PMID 14976339); Mesocricetus auratus EC - (PMID 14976339); Mus musculus EC - (PMID 14976339); Rattus norvegicus EC - (PMID 14976339).